Text mining of the figure suggests these Homo sapiens genes: RAD17, ATR, BRCA1, ATM, FANCD2, CDC25C, CDK2, CDK1, ATRIP
Text mining of the figure suggests these Mus musculus genes: Rad17, Atr, Brca1, Atm, fa, Fancd2, Cdc25c, Cdk2, Cdk1, Atrip

Caption: Checkpoints activated upon rereplication. Multiple rounds of replication could give rise to replication origins within replication bubbles which would activate ATR-dependent signaling pathways. Replication fork collision could generate DNA double strand breaks and activate ATM-dependent pathways. Orange stars denote proteins essential for checkpoint activation in response to rereplication. The pink dashed line denotes a hypothetical pathway. The 9-1-1 complex is composed of Rad9-Rad1-Hus1. The MRN complex is made up of Mre11-Rad50-Nbs1.
Paper: Mechanisms to Control Rereplication and Implications for Cancer. Sara S. Hook, et al. Curr Opin Cell Biol. ;19(6):663-671. PMC2174913, F2
Pathway figure: Checkpoints activated upon rereplication
